16-hydroxyandrost-4-en-3,17-dione
Homo sapiens, Comparative Toxicogenomics Database, MeSH C018202

Effects on cell and tissue processes:
- [Colforsin results in increased steroid biosynthetic process] which results in increased secretion of 16-hydroxyandrost-4-en-3,17-dione, in Adrenal Cortex, Cell Line, Tumor (PMID 28235592)
